Reaction: L-methionine:oxidized-thioredoxin S-oxidoreductase
KEGG reaction R02025

Equation
L-Methionine + Thioredoxin disulfide + H2O <=> L-Methionine S-oxide + Thioredoxin

Compounds
* H2O (C00001, H2O)
* L-Methionine (C00073, C5H11NO2S)
* Thioredoxin (C00342, C10H14N4O4S2R4)
* Thioredoxin disulfide (C00343, C10H12N4O4S2R4)
* L-Methionine S-oxide (C02989, C5H11NO3S)

Substrate-product pairs
* Thioredoxin / Thioredoxin disulfide (RC00013)
* L-Methionine / L-Methionine S-oxide (RC00639)

Pathways
* Cysteine and methionine metabolism (map00270)
* Metabolic pathways (map01100)

Enzymes
* L-methionine (S)-S-oxide reductase (EC 1.8.4.13)
* L-methionine (R)-S-oxide reductase (EC 1.8.4.14)

Orthologs
* L-methionine (R)-S-oxide reductase (msrC, K08968): budding yeast YKG9; E. coli msrC

Comment
* two distinct enzymes
* L-methionine (S)-S-oxide specific (ec 1.8.4.13, see R07606)
* L-methionine (R)-S-oxide specific (ec 1.8.4.14, see R07608)
